EC 1.13.12.15: 3,4-dihydroxyphenylalanine oxidative deaminase (BRENDA)
Reaction: 2 L-dopa +
Synonyms: 3,4-dihydroxy-L-phenylalanine: oxidative deaminase, 3,4-dihydroxyphenylalanine oxidative deaminase, DDC, DOPA decarboxylase, DOPA oxidative deaminase, DOPAODA, oxidative deaminase
KEGG pathways: Tyrosine metabolism

Ranjith, N.K.; Ramana, C.h.V.; Sasikala, C.H. Purification and characterization of 3,4-dihydroxyphenylalanine oxidative deaminase from Rhodobacter sphaeroides OU5 (2008), Can. J. Microbiol., 54, 829-834.
Organisms: Cereibacter sphaeroides, Cereibacter sphaeroides OU5
Substrates and products: 3,4-dihydroxy-L-phenylalanine + O2 -> 3,4-dihydroxyphenylpyruvate + NH3 [Cereibacter sphaeroides, Cereibacter sphaeroides OU5]; glycine + O2 -> oxoacetic acid + NH3 (product: 30% of the activity with 3,4-dihydroxy-L-phenylalanine) [Cereibacter sphaeroides, Cereibacter sphaeroides OU5]; L-alanine + O2 -> 2-oxo-propanoic acid + NH3 (product: 20% of the activity with 3,4-dihydroxy-L-phenylalanine) [Cereibacter sphaeroides, Cereibacter sphaeroides OU5]; L-glutamate + O2 -> 2-oxopentanedioic acid + NH3 (product: 60% of the activity with 3,4-dihydroxy-L-phenylalanine) [Cereibacter sphaeroides, Cereibacter sphaeroides OU5]; L-phenylalanine + H2O + O2 -> 2-oxo-3-phenylpropanoic acid + NH3 (product: 60% of the activity with 3,4-dihydroxy-L-phenylalanine) [Cereibacter sphaeroides, Cereibacter sphaeroides OU5]; L-tryptophan + O2 -> 3-(1H-indol-3-yl)-2-oxopropanoic acid + NH3 (product: 50% of the activity with 3,4-dihydroxy-L-phenylalanine) [Cereibacter sphaeroides]; L-tyrosine + O2 -> 3-(4-hydroxyphenyl)-2-oxopropanoic acid + NH3 (product: 80% of the activity with 3,4-dihydroxy-L-phenylalanine) [Cereibacter sphaeroides]
Cofactors: no cofactor required [Cereibacter sphaeroides]
Inhibitors (-): 2-oxoglutarate [Cereibacter sphaeroides]; NADH [Cereibacter sphaeroides]
IC50: IC50 value for NADH is 35 microM per l, IC50 value for 2-oxoglutarate is 25 microM per l [Cereibacter sphaeroides]
KM: Km value for 3,4-dihydroxy-L-phenylalanine is 11.84 microM [Cereibacter sphaeroides]
kcat: 0.68 s-1 for 3,4-dihydroxy-L-phenylalanine (pH 7.8, 30°C) [Cereibacter sphaeroides]
Subunits: pentamer (five different subunits of 54000 Dalton, 43000 Dalton, 34000 Dalton, 25000 Dalton, and 22000 Dalton, SDS-PAGE) [Cereibacter sphaeroides]
Molecular weight: 190000 Da (gel filtration) [Cereibacter sphaeroides]

Bertoldi, M.; Cellini, B.; Montioli, R.; Borri Voltattorni, C. Insights into the mechanism of oxidative deamination catalyzed by DOPA decarboxylase (2008), Biochemistry, 47, 7187-7195.
Organisms: Sus scrofa
Natural substrates and products: aromatic amine + 1/2 O2 -> aromatic aldehyde + NH3 + H2O (oxidative deamination, unusual oxygen-consuming reaction catalyzed by the enzyme toward aromatic amines (serotonin, dopamine, and alpha-methyldopamine) and D-tryptophan methyl ester; product: production in equivalent amounts depending on the nature of the substrate, and ammonia with concomitant O2 consumption in a 1:2 molar ratio with respect to the products. A ketimine accumulates during the linear phase of product formation. This species is reactive since it is converted back to pyridoxal 5'-phosphate when the substrate is consumed. Superoxide anion and hydrogen peroxide are both generated during the catalytic cycles.); D-tryptophan methyl ester + 1/2 O2 -> methyl 3-(1H-indol-3yl)-2-oxopropanoate + NH3 (production depending on the nature of the substrate, and ammonia with concomitant O2 consumption in a 1:2 molar ratio with respect to the products); L-DOPA + O2 -> ?; The novelty in DDC is the possibility of catalyzing a reaction involving dioxygen although the enzyme lacks of any cofactor or metal related to O2 chemistry. The external aldimine intermediate undergoes a decarboxylation or a deprotonation leading to a quinonoid species, that is protonated at C4 producing the ketimine intermediate. Although it cannot be ruled out that this intermediate could be attacked by dioxygen, it seems much more likely, regarding enzymes proceeding through a carbanion chemistry on DDC, that the more electron dense quinonoid intermediate, in equilibrium with the ketimine, is reactive toward O2. Aerobiosis shifts the quinonoid-ketimine equilibrium toward quinonoid, while anaerobiosis shifts the equilibrium toward ketimine. The reaction between dioxygen and the quinonoid give rise directly to a superoxide anion and semiquinone. Superoxide is deprotonated and its anionic form is thus able to couple with the semiquinone giving rise to a peroxide species that is further protonated, and thus forming a hydroperoxy-pyridoxal 5'-phosphate intermediate. This rearranges to produce aldehyde, ammonia and hydrogen peroxide.
Inhibitors (-): 3-(3,4-dihydroxyphenyl)-2-hydrazino-2-methyl propionic acid (carbiDOPA, addition of 10 microM inhibitor to reaction mixtures (Y332F mutant with L-dopa) in the presence or in the absence of catalase or superoxide dismutase, immediately stops the O2 consumption.)
kcat: mutant T246A presents a decarboxylase activity, the kcat value is decreased by 29fold with respect to wild-type, an oxidative deamination reaction of aromatic amines does not occur; T246A mutant catalyzes the oxidative deamination of D-tryptophan methyl ester with a kcat value approximately 5% with respect to the measured value for wild-type; 4.5 s-1 for L-Dopa (Y332F DDC mutant, reaction in 50 mM Hepes, pH 7.5, at 25°C causes the production of ammonia and 3,4-dihydroxyphenylacetaldehyde along with the consumption of molecular oxygen in a 1:2 molar ratio)
Variants: T246A (T246 act as an essential general base for the oxidative deamination reaction); Y332F (wild-type enzyme and Y332F variant are able to perform the oxidation toward aromatic amines or aromatic L-amino acids, without the aid of any cofactor related to oxygen chemistry.)
Cloning: cloning and expression of wild-type 3,4-dihydroxyphenylalanine oxidative deaminase and Y332F and T246A mutants in SVS370 Escherichia coli cells.
Names used: 3,4-dihydroxyphenylalanine oxidative deaminase; DDC; DOPA decarboxylase